Pathway figure: Hepatic responses to diet and statins mediated by the SREBP pathway
Paper: Mechanistic Insights into the Oxidized Low-Density Lipoprotein-Induced Atherosclerosis. Chainika Khatana, et al. Oxid Med Cell Longev. 2020;2020:5245308. PMC7512065, F8

Caption: Hepatic responses to diet and statins mediated by the SREBP pathway. The figure is reproduced from Goldstein and Brown [] [under the Creative Commons Attribution License/public domain] “(Reprinted (A Century of Cholesterol and Coronaries: From Plaques to Genes to Statins) with permission from Elsevier (License number 4825791117921)).” (a) Low-cholesterol diet. Proteolytic cleavage of SREBP is increased. The cleaved SREBP enters the nucleus to activate genes controlling cholesterol synthesis (including HMG CoA reductase) and uptake (LDL receptor). nSREBP, nuclear portion of cleaved SREBP. (b) High-cholesterol diet. Proteolytic cleavage of SREBPs is decreased, resulting in decreased nuclear SREBP and decreased activation of target genes. The decrease in LDL receptors produces an increase in plasma LDL. (c) High-cholesterol diet plus statin therapy. Statins inhibit HMG CoA reductase, causing a transient decrease in ER cholesterol. In response, SREBP cleavage is increased, and the resulting nuclear SREBP activates the genes for HMG CoA reductase and LDL receptor. The increased HMG CoA reductase is inhibited by the statin, and the increased LDL receptors lower plasma LDL.
